Pathway figure: cGAS can recognize cytosolic DNA and produce cGAMP
Paper: Research Advances in How the cGAS-STING Pathway Controls the Cellular Inflammatory Response. Dongshan Wan, et al. Front Immunol. 2020;11:615. PMC7198750, FIGURE 1
Automatic matches of the figure's words to Homo sapiens gene names (unchecked): SERPINA4, CGAS, TFAM

Caption: cGAS can recognize cytosolic DNA and produce cGAMP. (A) There are two DNA-binding sites on opposite sides of the catalytic pocket (site A,B) and a proposed DNA-binding site at the catalytic domain of cyclic-GMP-AMP synthesis (cGAS) (site C). (B) Multiple cGAS molecules can bind two double-stranded DNAs (dsDNA) to form a 2n:2 cGAS:dsDNA higher-ordered “ladder-like” oligomerization. Mitochondrial transcription factor A (TFAM) can bend the dsDNA into a U-shaped structure and promote polymerization. (C) cGAS can recognize B-type dsDNA. In humans, the cGAS DNA-interfacing residue of site A loosens the interaction of dsDNA to curve dsDNA away for more convenient binding with next adjacent cGAS. cGAS can catalyze GTP and ATP to synthesize cyclic guanosine monophosphate-adenosine monophosphate (cGAMP). The N-terminal tail binds to the cell membrane, associating with phosphatidylinositol 4,5-bisphosphate [PI (4,5)P2]. (D) Accumulation of cGAS-DNA complex goes through a liquid-phase separation and condenses into gel-like droplets.
